seryl-tRNA synthetase
KEGG ortholog K01875
Symbol: SARS, serS
EC: 6.1.1.11

Reactions catalysed:
ATP + L-Serine + tRNA(Ser) <=> AMP + Diphosphate + L-Seryl-tRNA(Ser) (R03662)
ATP + L-Serine + tRNA(Sec) <=> AMP + Diphosphate + L-Seryl-tRNA(Sec) (R08218)

Pathways:
Aminoacyl-tRNA biosynthesis (map00970)

Diseases:
HUPRA syndrome (H02441)
Neurodevelopmental disorder with aminoacyl-tRNA synthetase defect (H02709)

Functional classification:
KEGG Orthology (KO) > Brite Hierarchies > Protein families: metabolism > Amino acid related enzymes
KEGG Orthology (KO) > Brite Hierarchies > Protein families: genetic information processing > Transfer RNA biogenesis
Enzymes > 6. Ligases > 6.1  Forming carbon-oxygen bonds > 6.1.1  Ligases forming aminoacyl-tRNA and related compounds > 6.1.1.11  serine---tRNA ligase
Amino acid related enzymes > Aminoacyl-tRNA synthetase > Class II (C/G)
Transfer RNA biogenesis > Eukaryotic type > Aminoacyl-tRNA synthetases (AARSs) > Other AARSs
Transfer RNA biogenesis > Prokaryotic type > Aminoacyl-tRNA synthetases (AARSs) > Other AARSs
Aminoacyl-tRNA synthetases [br01613.html] > Aminoacyl-tRNA synthetases in prokaryotes and eukaryotes

Genes in model organisms:
Homo sapiens (human): SARS2, SARS1
Mus musculus (house mouse): Sars1, Sars2
Drosophila melanogaster (fruit fly): SerRS, Slimp, SerRS-m
Caenorhabditis elegans (nematode): sars-1, sars-2
Saccharomyces cerevisiae (budding yeast): SES1, DIA4
Arabidopsis thaliana (thale cress): SRS, AT5G27470
Escherichia coli K-12 MG1655: serS
Bacillus subtilis subsp. subtilis 168: serS
Rattus norvegicus (rat): Sars1, Sars2
Danio rerio (zebrafish): sars2, sars1
Schizosaccharomyces pombe (fission yeast): dia4, srs1
Oryza sativa japonica (Japanese rice): 4324679, 4350906
Mycobacterium tuberculosis H37Rv: serS
Pseudomonas aeruginosa PAO1: serS
Synechocystis sp. PCC 6803: serS

Cross-references:
COG: COG0172
GO: 0004828

References:
Vincent C et al. Genomic organization, cDNA sequence, bacterial expression, and purification of human seryl-tRNA synthase. Eur J Biochem 250:77-84 (1997) PMID:9431993
Szymanski M et al. Aminoacyl-tRNA synthetases database. Nucleic Acids Res 29:288-90 (2001) doi:10.1093/nar/29.1.288
